Pathway figure: Cleistocalyx nervosum var. paniala Berry Promotes Antioxidant Response and Suppresses Glutamate-Induced Cell Death via SIRT1/Nrf2 Survival Pathway in Hippocampal HT22 Neuronal Cells
Paper: Cleistocalyx nervosum var. paniala Berry Promotes Antioxidant Response and Suppresses Glutamate-Induced Cell Death via SIRT1/Nrf2 Survival Pathway in Hippocampal HT22 Neuronal Cells. Wanchanok Nantacharoen, et al. Molecules. 2022 Sep;27(18):5813. PMC9503107, F8
Automatic matches of the figure's words to Homo sapiens gene names (unchecked): CNP, SIRT1, CAT, GPX1

Caption: Schematic overview of the proposed mechanism of CNP protection against glutamate-induced neuronal death in HT22 hippocampal neuronal cells. CNP can directly scavenge and suppress the intracellular ROS and also activate the cellular antioxidant enzyme genes via SIRT1/Nrf2 survival pathway, resulting in the inhibition of neurotoxicity and apoptotic neuronal death caused by glutamate in HT22 cells.
